HSPA13 (Homo sapiens): relations recorded in Comparative Toxicogenomics Database
This database curates links between chemicals and genes. Its gene-to-gene pairs are inferred by rule, often only because both genes are linked to the same chemical, so the cited papers may not show a direct effect.

HSPA13 has its state changed by AQP7 [PMID 11972053, 32406909]; AQP9 [PMID 11972053, 19341753, 32406909]; AS3MT [PMID 28537708, 32406909]; CTSL [PMID 23968587, 32406909]; GSTO1 [PMID 16930657, 32406909]; PNP [PMID 12928150, 19248796, 32406909]; SLCO1B1 [PMID 16479312, 32406909].
HSPA13 is affected by 17beta-estradiol [PMID 20106945, 32234386, 32387340]; 17beta-hydroxy-5alpha-androstan-3-one [PMID 29581250]; 2,3,7,8-tetrachlorodibenzodioxine [PMID 20106945, 21632981, 22298810]; 2,4,6-tribromophenol [PMID 31675489]; 2,4-dibromophenyl 2,4,6-tribromophenyl ether [PMID 31675489]; 3,3',5,5'-tetrabromobisphenol A [PMID 31675489]; Arsenic [PMID 18414638]; Bisphenol B [PMID 32387340]; Copper [PMID 20971185]; Gold [PMID 25523186]; Lactic Acid [PMID 30851411]; N(alpha)-methyl-L-tryptophan [PMID 31054353]; aflatoxin B1 [PMID 20106945]; all-trans-retinoic acid [PMID 33167477]; aristolochic acid A [PMID 33212167]; arsenite(3-) [PMID 32406909]; benzo[a]pyrene [PMID 17879257]; bisphenol A [PMID 21786754, 25181051, 30903817, 31675489, 32145629, 32387340]; cadmium atom [PMID 35301059]; cannabidiol [PMID 27714895]; celastrol [PMID 17010675]; cobalt dichloride [PMID 19376846]; copper(II) oxide [PMID 22077320]; cyclosporin A [PMID 20106945, 21632981, 25562108, 27989131]; dicrotophos [PMID 28302478].
HSPA13 is affected by dimethylarsinous acid [PMID 23487506]; diuron [PMID 35967413]; doxorubicin [PMID 29803840]; formaldehyde [PMID 27664576]; gedunin [PMID 17010675]; glycidyl methacrylate [PMID 36641056]; hydrogen peroxide [PMID 12419474]; hydroquinone [PMID 31256213]; ivermectin [PMID 32959892]; methylmercury chloride [PMID 28001369]; mifepristone [PMID 17584828]; naphthoquinone [PMID 23811387]; nickel atom [PMID 24768652, 25583101]; paracetamol [PMID 21420995, 29067470]; perfluorononanoic acid [PMID 32588087]; phenobarbital [PMID 19159669, 23091169]; picoxystrobin [PMID 33512557]; sulforaphane [PMID 31838189]; sunitinib [PMID 31533062]; tamoxifen [PMID 15590111]; tert-butyl hydroperoxide [PMID 12419474]; thimerosal [PMID 27188386]; trichostatin A [PMID 24935251]; urethane [PMID 28818685]; valproic acid [PMID 23179753, 29154799].
HSPA13 is in a complex with G3BP1.